# N,N-Dihydroxy-L-phenylalanine <=> (E)-Phenylacetaldoxime + CO2 + H2O
KEGG reaction R09581

## Equation
N,N-Dihydroxy-L-phenylalanine <=> (E)-Phenylacetaldoxime + CO2 + H2O

## Compounds
- H2O (C00001, H2O)
- CO2 (C00011, CO2)
- (E)-Phenylacetaldoxime (C19714, C8H9NO)
- N,N-Dihydroxy-L-phenylalanine (C19715, C9H11NO4)

## Substrate-product pairs
- (E)-Phenylacetaldoxime / N,N-Dihydroxy-L-phenylalanine (RC01936)

## Pathways
- Cyanoamino acid metabolism (map00460)
- Metabolic pathways (map01100)
- Biosynthesis of secondary metabolites (map01110)

## Enzymes
- phenylalanine N-monooxygenase (EC 1.14.14.40)

## Orthologs
- phenylalanine N-monooxygenase (CYP79A2, K12153): Arabidopsis CYP79A2, CYP79A3P

## Comment
- the last step of three-step reaction (see R09578, R09579+R09580+R09581)

## Cross-references
- RHEA: 25003
